Text mining of the figure suggests these Homo sapiens genes: EPHB2, MAPK1, MAPK3, AKT1, AKT2, AKT3, CDH1, FZR1, MMP9

Caption: Hypothetical proposed model for the regulation of cell migration through the CARS2-mediated biosynthesis of supersulfide in keratinocytesUpon skin wounding, CARS2 activation leads to supersulfide production, which enhances cell migration through activation of ERK and Akt signaling pathways and modulation of E-cadherin and MMP-9 expression, ultimately promoting accelerated wound closure
Paper: Supersulfides regulate cell migration in human skin keratinocytes. Kento Kunihiro, et al. Cell Struct Funct. 2025;50(2). PMC12967524, F9
Pathway figure: Supersulfides regulate cell migration in human skin keratinocytes
